Ortholog: zinc metalloprotease ZmpB
KEGG ortholog K20274
Symbol: zmpB

Pathways:
Quorum sensing (map02024)

Functional classification:
KEGG Orthology (KO) > Brite Hierarchies > Protein families: metabolism > Peptidases and inhibitors
Peptidases and inhibitors > Metallo peptidases > Family M4: thermolysin family

Cross-references:
COG: COG3227

References:
Kooi C et al. Burkholderia cenocepacia ZmpB is a broad-specificity zinc metalloprotease involved in virulence. Infect Immun 74:4083-93 (2006) doi:10.1128/IAI.00297-06
